(9Z-octadecenoyl)-sn-glycero-3-phosphocholine (cpd40679) in ModelSEED biochemistry

formula C8H18NO6PR2, charge 0; SMILES *OC[C@H](COP(=O)([O-])OCC[N+](C)(C)C)O*

Synonyms: oleoyllysophosphatidylcholine

ChEBI 76083

Formed in:
- H2O + 1,2-(9Z-octadecenoyl)-sn-glycero-3-phosphocholine <=> H+ + Oleate + (9Z-octadecenoyl)-sn-glycero-3-phosphocholine (rxn50857)
- 1,2-(9Z-octadecenoyl)-sn-glycero-3-phosphocholine + 1-O-hexadecyl-2-acetyl-sn-glycerol <=> 1-O-hexadecyl-2-acetyl-3-(9Z)-octadecenoyl-sn-glycerol + (9Z-octadecenoyl)-sn-glycero-3-phosphocholine (rxn50859)
- Chimyl alcohol + 1,2-(9Z-octadecenoyl)-sn-glycero-3-phosphocholine <=> 1-O-hexadecyl-3-(9Z)-octadecenoylglycerol + (9Z-octadecenoyl)-sn-glycero-3-phosphocholine (rxn50860)
- 1,2-(9Z-octadecenoyl)-sn-glycero-3-phosphocholine + 1-O-hexadecyl-2-O-methyl-sn-glycerol <=> 1-O-hexadecyl-2-O-methyl-3-(9Z)-octadecenoyl-sn-glycerol + (9Z-octadecenoyl)-sn-glycero-3-phosphocholine (rxn50861)
- 1,2-(9Z-octadecenoyl)-sn-glycero-3-phosphocholine + 1-hexadecanoyl-sn-glycerol <=> 1-hexadecanoyl-3-(9Z)-octadecenoyl-sn-glycerol + (9Z-octadecenoyl)-sn-glycero-3-phosphocholine (rxn50862)
- 1,2-(9Z-octadecenoyl)-sn-glycero-3-phosphocholine + 3-hexadecanoyl-sn-glycerol <=> 1-(9Z)-octadecenoyl-3-hexadecanoyl-sn-glycerol + (9Z-octadecenoyl)-sn-glycero-3-phosphocholine (rxn50863)
- 1,2-(9Z-octadecenoyl)-sn-glycero-3-phosphocholine + 2-palmitoylglycerol <=> 1-(9Z)-octadecenoyl-2-hexadecanoylglycerol + (9Z-octadecenoyl)-sn-glycero-3-phosphocholine (rxn50864)
- 1-Oleylglycerol + 1,2-(9Z-octadecenoyl)-sn-glycero-3-phosphocholine <=> 1,3-di-(9Z-octadecenoyl)-glycerol + (9Z-octadecenoyl)-sn-glycero-3-phosphocholine (rxn50865)
- 1,2-(9Z-octadecenoyl)-sn-glycero-3-phosphocholine + 3-(9Z-octadecenoyl)-sn-glycerol <=> 1,3-di-(9Z-octadecenoyl)-glycerol + (9Z-octadecenoyl)-sn-glycero-3-phosphocholine (rxn50866)
- 1,2-(9Z-octadecenoyl)-sn-glycero-3-phosphocholine + Oleoylethanolamide <=> 2-[(9Z)-octadecenoylamino]ethyl (9Z)-octadecenoate + (9Z-octadecenoyl)-sn-glycero-3-phosphocholine (rxn50867)
- Anandamide + 1,2-(9Z-octadecenoyl)-sn-glycero-3-phosphocholine <=> 2-[(5Z,8Z,11Z,14Z)-eicosatetraenoylamino]ethyl (9Z)-octadecenoate + (9Z-octadecenoyl)-sn-glycero-3-phosphocholine (rxn50868)
- Oleoyl-CoA + Glycerophosphocholine <=> CoA + (9Z-octadecenoyl)-sn-glycero-3-phosphocholine (rxn54039)
- Glycerophosphocholine + 1-(9Z-octadecenoyl)-sn-glycero-3-phosphoethanolamine <=> Glycerophosphoethanolamine + (9Z-octadecenoyl)-sn-glycero-3-phosphocholine (rxn54055)
- 1,2-(9Z-octadecenoyl)-sn-glycero-3-phosphocholine + N-(acetyl)-sphing-4-enine <=> 1-(9Z-octadecenoyl)-N-(acetyl)-sphing-4-enine + (9Z-octadecenoyl)-sn-glycero-3-phosphocholine (rxn55270)